mono-(2-ethylhexyl)phthalate (part 11 of 11)
Mus musculus, Comparative Toxicogenomics Database, MeSH C016599

- mono-(2-ethylhexyl)phthalate analog results in increased positive regulation of fat cell differentiation, in Bone Marrow, Mesenchymal Stem Cells, Cells, Cultured (PMID 25777084)
- mono-(2-ethylhexyl)phthalate results in increased positive regulation of fat cell differentiation, in Bone Marrow, Mesenchymal Stem Cells, Cells, Cultured (PMID 25777084)
- ferrostatin-1 inhibits the reaction [mono-(2-ethylhexyl)phthalate results in increased positive regulation of ferroptosis], in Leydig Cells, Cells, Cultured (PMID 34863575)
- ferrostatin-1 inhibits the reaction [mono-(2-ethylhexyl)phthalate results in increased positive regulation of ferroptosis], in Sertoli Cells, Cells, Cultured (PMID 34863575)
- ferrostatin-1 inhibits the reaction [mono-(2-ethylhexyl)phthalate results in increased positive regulation of ferroptosis], in Testis, Leydig Cells, Sertoli Cells, Cell Line (PMID 38050670)
- HIF1A gene mutant form inhibits the reaction [mono-(2-ethylhexyl)phthalate results in increased positive regulation of ferroptosis], in Leydig Cells, Cells, Cultured (PMID 34863575)
- HIF1A gene mutant form inhibits the reaction [mono-(2-ethylhexyl)phthalate results in increased positive regulation of ferroptosis], in Sertoli Cells, Cells, Cultured (PMID 34863575)
- [mono-(2-ethylhexyl)phthalate affects regulation of lipid metabolic process] which results in increased positive regulation of ferroptosis, in Testis, Leydig Cells, Sertoli Cells, Cell Line (PMID 38050670)
- mono-(2-ethylhexyl)phthalate results in increased positive regulation of ferroptosis, in Leydig Cells, Cells, Cultured (PMID 34863575)
- mono-(2-ethylhexyl)phthalate results in increased positive regulation of ferroptosis, in Sertoli Cells, Cells, Cultured (PMID 34863575)
- mono-(2-ethylhexyl)phthalate results in increased positive regulation of ferroptosis, in Testis, Leydig Cells, Sertoli Cells, Cell Line (PMID 38050670)
- mono-(2-ethylhexyl)phthalate results in increased positive regulation of inflammatory response, in RAW 264.7 Cells (PMID 31016965)
- ferrostatin-1 inhibits the reaction [mono-(2-ethylhexyl)phthalate results in increased positive regulation of lipid catabolic process], in Testis, Leydig Cells, Sertoli Cells, Cell Line (PMID 38050670)
- mono-(2-ethylhexyl)phthalate results in increased positive regulation of lipid catabolic process, in Testis, Leydig Cells, Sertoli Cells, Cell Line (PMID 38050670)
- mono-(2-ethylhexyl)phthalate analog results in increased positive regulation of lipid storage, in Bone Marrow, Mesenchymal Stem Cells, Cells, Cultured (PMID 25777084)
- mono-(2-ethylhexyl)phthalate results in increased positive regulation of lipid storage, in Bone Marrow, Mesenchymal Stem Cells, Cells, Cultured (PMID 25777084)
- [monobutyl phthalate co-treated with mono-benzyl phthalate co-treated with mono-(2-ethylhexyl)phthalate co-treated with monoisononylphthalate] results in increased positive regulation of luteinizing hormone secretion, in Blood, Serum (PMID 31015488)
- GW 6471 inhibits the reaction [mono-(2-ethylhexyl)phthalate results in increased positive regulation of mitochondrial membrane potential], in Testis, Leydig Cells, Sertoli Cells, Cell Line, Mitochondrial Membranes (PMID 37979351)
- mono-(2-ethylhexyl)phthalate results in increased positive regulation of mitochondrial membrane potential, in Testis, Leydig Cells, Sertoli Cells, Cell Line, Mitochondrial Membranes (PMID 37979351)
- Acetylcysteine inhibits the reaction [mono-(2-ethylhexyl)phthalate results in increased positive regulation of mitophagy], in Testis, Germ Cells, Spermatogonia, Spermatocytes, Cell Line (PMID 37692514)
- [mono-(2-ethylhexyl)phthalate results in increased expression of XBP1 protein alternative form] which results in increased positive regulation of mitophagy, in Testis, Germ Cells, Spermatogonia, Spermatocytes, Cell Line (PMID 37692514)
- mono-(2-ethylhexyl)phthalate results in increased positive regulation of mitophagy, in Testis, Germ Cells, Spermatogonia, Spermatocytes, Cell Line (PMID 37692514)
- mono-(2-ethylhexyl)phthalate results in increased positive regulation of NLRP3 inflammasome complex assembly, in RAW 264.7 Cells (PMID 31016965)
- mono-(2-ethylhexyl)phthalate results in decreased positive regulation of ossification, in Bone Marrow, Mesenchymal Stem Cells, Cells, Cultured (PMID 25777084)
- mono-(2-ethylhexyl)phthalate analog results in decreased positive regulation of osteoblast differentiation, in Bone Marrow, Mesenchymal Stem Cells, Cells, Cultured (PMID 25777084)
- mono-(2-ethylhexyl)phthalate results in decreased positive regulation of osteoblast differentiation, in Bone Marrow, Mesenchymal Stem Cells, Cells, Cultured (PMID 25777084)
- mono-(2-ethylhexyl)phthalate results in increased positive regulation of palmitic acid catabolic process, in Myoblasts, Cell Line (PMID 32255176)
- 4-phenylbutyric acid inhibits the reaction [mono-(2-ethylhexyl)phthalate results in increased positive regulation of pyroptosis], in Testis, Germ Cells, Spermatogonia, Spermatocytes, Cell Line (PMID 37692514)
- Acetylcysteine inhibits the reaction [mono-(2-ethylhexyl)phthalate results in increased positive regulation of pyroptosis], in Testis, Germ Cells, Spermatogonia, Spermatocytes, Cell Line (PMID 37692514)
- [mono-(2-ethylhexyl)phthalate results in increased expression of XBP1 protein alternative form] which results in increased positive regulation of pyroptosis, in Testis, Germ Cells, Spermatogonia, Spermatocytes, Cell Line (PMID 37692514)
- mono-(2-ethylhexyl)phthalate results in increased positive regulation of pyroptosis, in Testis, Germ Cells, Spermatogonia, Spermatocytes, Cell Line (PMID 37692514)
- [mono-(2-ethylhexyl)phthalate results in increased positive regulation of reactive oxygen species biosynthetic process] which results in increased positive regulation of pyroptosis, in Testis, Germ Cells, Spermatogonia, Spermatocytes, Cell Line (PMID 37692514)
- Toyocamycin inhibits the reaction [mono-(2-ethylhexyl)phthalate results in increased positive regulation of pyroptosis], in Testis, Germ Cells, Spermatogonia, Spermatocytes, Cell Line (PMID 37692514)
- 7-methyl-5-(1-((3-(trifluoromethyl)phenyl)acetyl)-2,3-dihydro-1H-indol-5-yl)-7H-pyrrolo(2,3-d)pyrimidin-4-amine inhibits the reaction [mono-(2-ethylhexyl)phthalate results in increased positive regulation of reactive oxygen species biosynthetic process], in Testis, Leydig Cells, Sertoli Cells, Cell Line, Mitochondria (PMID 37979351)
- Acetylcysteine inhibits the reaction [mono-(2-ethylhexyl)phthalate results in increased positive regulation of reactive oxygen species biosynthetic process], in Testis, Germ Cells, Spermatogonia, Spermatocytes, Cell Line (PMID 37692514)
- ERO1A protein promotes the reaction [mono-(2-ethylhexyl)phthalate results in increased positive regulation of reactive oxygen species biosynthetic process], in Testis, Leydig Cells, Sertoli Cells, Cell Line, Mitochondria (PMID 37979351)
- ferrostatin-1 inhibits the reaction [[mono-(2-ethylhexyl)phthalate results in increased positive regulation of reactive oxygen species biosynthetic process] which results in increased abundance of Reactive Oxygen Species], in Leydig Cells, Cells, Cultured (PMID 34863575)
- ferrostatin-1 inhibits the reaction [[mono-(2-ethylhexyl)phthalate results in increased positive regulation of reactive oxygen species biosynthetic process] which results in increased abundance of Reactive Oxygen Species], in Sertoli Cells, Cells, Cultured (PMID 34863575)
- GW 6471 inhibits the reaction [mono-(2-ethylhexyl)phthalate results in increased positive regulation of reactive oxygen species biosynthetic process], in Testis, Leydig Cells, Sertoli Cells, Cell Line, Mitochondria (PMID 37979351)
- HIF1A gene mutant form inhibits the reaction [[mono-(2-ethylhexyl)phthalate results in increased positive regulation of reactive oxygen species biosynthetic process] which results in increased abundance of Reactive Oxygen Species], in Leydig Cells, Cells, Cultured (PMID 34863575)
- HIF1A gene mutant form inhibits the reaction [[mono-(2-ethylhexyl)phthalate results in increased positive regulation of reactive oxygen species biosynthetic process] which results in increased abundance of Reactive Oxygen Species], in Sertoli Cells, Cells, Cultured (PMID 34863575)
- Melatonin inhibits the reaction [mono-(2-ethylhexyl)phthalate results in increased positive regulation of reactive oxygen species biosynthetic process], in Testis, Leydig Cells, Cell Line (PMID 37975621)
- mono-(2-ethylhexyl)phthalate results in increased positive regulation of reactive oxygen species biosynthetic process, in RAW 264.7 Cells (PMID 31016965)
- mono-(2-ethylhexyl)phthalate results in increased positive regulation of reactive oxygen species biosynthetic process, in Testis, Leydig Cells, Sertoli Cells, Cell Line, Mitochondria (PMID 37979351)
- mono-(2-ethylhexyl)phthalate results in increased positive regulation of reactive oxygen species biosynthetic process, in Testis, Germ Cells, Spermatogonia, Spermatocytes, Cell Line (PMID 37692514)
- mono-(2-ethylhexyl)phthalate results in increased positive regulation of reactive oxygen species biosynthetic process, in Testis, Leydig Cells, Sertoli Cells, Cell Line (PMID 38050670)
- mono-(2-ethylhexyl)phthalate results in increased positive regulation of reactive oxygen species biosynthetic process, in Testis, Leydig Cells, Cell Line (PMID 33360214, 37975621)
- mono-(2-ethylhexyl)phthalate results in increased positive regulation of reactive oxygen species biosynthetic process, in Myoblasts, Cell Line (PMID 32255176)
- [mono-(2-ethylhexyl)phthalate results in increased positive regulation of reactive oxygen species biosynthetic process] which results in increased abundance of Reactive Oxygen Species, in Leydig Cells, Cells, Cultured (PMID 34863575)
- [mono-(2-ethylhexyl)phthalate results in increased positive regulation of reactive oxygen species biosynthetic process] which results in increased abundance of Reactive Oxygen Species, in Sertoli Cells, Cells, Cultured (PMID 34863575)
- [mono-(2-ethylhexyl)phthalate results in increased positive regulation of reactive oxygen species biosynthetic process] which results in increased expression of SIRT1 mRNA, in Testis, Leydig Cells, Cell Line (PMID 33360214)
- mono-(2-ethylhexyl)phthalate results in increased positive regulation of superoxide anion generation, in Leydig Cells (PMID 25677926)
- mono-(2-ethylhexyl)phthalate results in increased positive regulation of superoxide dismutase activity, in Myoblasts, Cell Line (PMID 32255176)
- [mono-(2-ethylhexyl)phthalate co-treated with Tretinoin] results in increased positive regulation of testosterone secretion, in Testis, Microphysiological Systems (PMID 36189433)
- [monobutyl phthalate co-treated with mono-benzyl phthalate co-treated with mono-(2-ethylhexyl)phthalate co-treated with monoisononylphthalate] results in increased positive regulation of testosterone secretion, in Blood, Serum (PMID 31015488)
- mono-(2-ethylhexyl)phthalate results in increased positive regulation of triglyceride biosynthetic process, in 3T3-L1 Cells (PMID 33091777)
- mono-(2-ethylhexyl)phthalate results in increased primary ovarian follicle growth, in Ovarian Follicle (PMID 25810477)
- mono-(2-ethylhexyl)phthalate inhibits the reaction [[CGA protein affects progesterone metabolic process] which results in increased abundance of Progesterone], in Leydig Cells, Cell Line, Tumor (PMID 20463053)
- mono-(2-ethylhexyl)phthalate inhibits the reaction [Bucladesine results in increased progesterone secretion], in Leydig Cells, Cell Line (PMID 34627990)
- [monoethyl phthalate co-treated with mono-(2-ethylhexyl)phthalate co-treated with mono-isobutyl phthalate co-treated with monoisononylphthalate co-treated with mono-benzyl phthalate] results in increased progesterone secretion, in Ovarian Follicle (PMID 31884101)
- [[monoethyl phthalate co-treated with mono-(2-ethylhexyl)phthalate co-treated with mono-isobutyl phthalate co-treated with monoisononylphthalate co-treated with mono-benzyl phthalate] results in increased progesterone secretion] which results in increased secretion of Progesterone, in Ovarian Follicle (PMID 31884101)
- [Genistein co-treated with mono-(2-ethylhexyl)phthalate] affects prostaglandin metabolic process, in Spermatogonia, Cell Line, Transformed (PMID 34942354)
- [[Genistein co-treated with mono-(2-ethylhexyl)phthalate] affects prostaglandin metabolic process] which results in increased abundance of Dinoprostone, in Spermatogonia, Cell Line, Transformed (PMID 34942354)
- mono-(2-ethylhexyl)phthalate affects prostaglandin metabolic process, in Spermatogonia, Cell Line, Transformed (PMID 34942354)
- [mono-(2-ethylhexyl)phthalate affects prostaglandin metabolic process] which affects the abundance of Dinoprostone, in Spermatogonia, Cell Line, Transformed (PMID 34942354)
- [mono-(2-ethylhexyl)phthalate co-treated with Genistein] affects prostaglandin metabolic process, in Spermatogonia, Cell Line, Transformed (PMID 34942354)
- [[mono-(2-ethylhexyl)phthalate co-treated with Genistein] affects prostaglandin metabolic process] which results in increased abundance of Dinoprost, in Spermatogonia, Cell Line, Transformed (PMID 34942354)
- mono-(2-ethylhexyl)phthalate affects prostaglandin secretion, in Spermatogonia, Cell Line, Transformed (PMID 34942354)
- [mono-(2-ethylhexyl)phthalate affects prostaglandin secretion] which results in decreased secretion of Dinoprostone, in Spermatogonia, Cell Line, Transformed (PMID 34942354)
- [mono-(2-ethylhexyl)phthalate affects prostaglandin secretion] which results in increased secretion of Prostaglandin D2, in Spermatogonia, Cell Line, Transformed (PMID 34942354)
- [mono-(2-ethylhexyl)phthalate co-treated with Genistein] affects prostaglandin secretion, in Spermatogonia, Cell Line, Transformed (PMID 34942354)
- [[mono-(2-ethylhexyl)phthalate co-treated with Genistein] affects prostaglandin secretion] which results in increased secretion of Dinoprost, in Spermatogonia, Cell Line, Transformed (PMID 34942354)
- [[mono-(2-ethylhexyl)phthalate co-treated with Genistein] affects prostaglandin secretion] which results in increased secretion of Prostaglandin D2, in Spermatogonia, Cell Line, Transformed (PMID 34942354)
- mono-(2-ethylhexyl)phthalate affects protein modification process, in Sertoli Cells, Cell Line, Transformed (PMID 39360521)
- [mono-(2-ethylhexyl)phthalate affects protein modification process] which results in increased abundance of 4-hydroxy-2-nonenal, in Sertoli Cells, Cell Line, Transformed (PMID 39360521)
- selenomethylselenocysteine inhibits the reaction [[mono-(2-ethylhexyl)phthalate affects protein modification process] which results in increased abundance of 4-hydroxy-2-nonenal], in Sertoli Cells, Cell Line, Transformed (PMID 39360521)
- Acetylcysteine inhibits the reaction [mono-(2-ethylhexyl)phthalate results in increased reactive oxygen species biosynthetic process], in Leydig Cells, Cell Line, Tumor (PMID 30648648)
- mono-(2-ethylhexyl)phthalate results in increased reactive oxygen species biosynthetic process, in Leydig Cells, Cell Line, Tumor (PMID 30648648)
- Acetylcysteine inhibits the reaction [[mono-(2-ethylhexyl)phthalate affects reactive oxygen species metabolic process] which results in increased abundance of Reactive Oxygen Species], in Leydig Cells, Cell Line, Intracellular Space (PMID 39307383)
- Acetylcysteine inhibits the reaction [[mono-(2-ethylhexyl)phthalate affects reactive oxygen species metabolic process] which results in increased abundance of Reactive Oxygen Species], in Sertoli Cells, Cell Line, Intracellular Space (PMID 39307383)
- Acetylcysteine inhibits the reaction [[mono-(2-ethylhexyl)phthalate results in increased reactive oxygen species metabolic process] which results in increased abundance of Reactive Oxygen Species], in Ovarian Follicle, Cells, Cultured (PMID 23077170)
- Acetylcysteine inhibits the reaction [[mono-(2-ethylhexyl)phthalate results in increased reactive oxygen species metabolic process] which results in increased abundance of Reactive Oxygen Species], in Leydig Cells, Cell Line, Tumor, Mitochondria (PMID 20463053)
- Lycopene inhibits the reaction [[mono-(2-ethylhexyl)phthalate results in increased reactive oxygen species metabolic process] which results in increased abundance of Reactive Oxygen Species], in Spermatocytes, Cell Line, Transformed (PMID 36087924)
- mono-(2-ethylhexyl)phthalate affects reactive oxygen species metabolic process, in Leydig Cells, Cell Line, Intracellular Space (PMID 34627990)
- mono-(2-ethylhexyl)phthalate affects reactive oxygen species metabolic process, in Leydig Cells, Cell Line (PMID 39307383)
- mono-(2-ethylhexyl)phthalate affects reactive oxygen species metabolic process, in Sertoli Cells, Cell Line (PMID 39307383)
- [mono-(2-ethylhexyl)phthalate affects reactive oxygen species metabolic process] which results in increased abundance of Reactive Oxygen Species, in Leydig Cells, Cell Line, Intracellular Space (PMID 34627990, 39307383)
- [mono-(2-ethylhexyl)phthalate affects reactive oxygen species metabolic process] which results in increased abundance of Reactive Oxygen Species, in Sertoli Cells, Cell Line, Intracellular Space (PMID 39307383)
- mono-(2-ethylhexyl)phthalate results in increased reactive oxygen species metabolic process, in Sertoli Cells, Cell Line, Transformed (PMID 39360521)
- mono-(2-ethylhexyl)phthalate results in increased reactive oxygen species metabolic process, in Spermatocytes, Cell Line, Transformed (PMID 36087924)
- mono-(2-ethylhexyl)phthalate results in increased reactive oxygen species metabolic process, in Ovarian Follicle, Cells, Cultured (PMID 23077170)
- mono-(2-ethylhexyl)phthalate results in increased reactive oxygen species metabolic process, in Leydig Cells, Cell Line, Tumor, Mitochondria (PMID 20463053)
- [mono-(2-ethylhexyl)phthalate results in increased reactive oxygen species metabolic process] which results in increased abundance of Reactive Oxygen Species, in Sertoli Cells, Cell Line, Transformed (PMID 39360521)
- [mono-(2-ethylhexyl)phthalate results in increased reactive oxygen species metabolic process] which results in increased abundance of Reactive Oxygen Species, in Spermatocytes, Cell Line, Transformed (PMID 36087924)
- [mono-(2-ethylhexyl)phthalate results in increased reactive oxygen species metabolic process] which results in increased abundance of Reactive Oxygen Species, in Ovarian Follicle, Cells, Cultured (PMID 23077170)
- [mono-(2-ethylhexyl)phthalate results in increased reactive oxygen species metabolic process] which results in increased abundance of Reactive Oxygen Species, in Leydig Cells, Cell Line, Tumor, Mitochondria (PMID 20463053)
- Ru 360 inhibits the reaction [[mono-(2-ethylhexyl)phthalate affects reactive oxygen species metabolic process] which results in increased abundance of Reactive Oxygen Species], in Leydig Cells, Cell Line, Intracellular Space (PMID 39307383)
- Ru 360 inhibits the reaction [[mono-(2-ethylhexyl)phthalate affects reactive oxygen species metabolic process] which results in increased abundance of Reactive Oxygen Species], in Sertoli Cells, Cell Line, Intracellular Space (PMID 39307383)
- selenomethylselenocysteine inhibits the reaction [[mono-(2-ethylhexyl)phthalate results in increased reactive oxygen species metabolic process] which results in increased abundance of Reactive Oxygen Species], in Sertoli Cells, Cell Line, Transformed (PMID 39360521)
- mono-(2-ethylhexyl)phthalate affects regulation of gastrulation, in Embryoid Bodies, Embryonal Carcinoma Stem Cells (PMID 28184906)
- mono-(2-ethylhexyl)phthalate affects regulation of lipid metabolic process, in Testis, Leydig Cells, Sertoli Cells, Cell Line (PMID 38050670)
- mono-(2-ethylhexyl)phthalate affects regulation of mitochondrial DNA metabolic process, in Myoblasts, Cell Line (PMID 32255176)
- mono-(2-ethylhexyl)phthalate affects regulation of mitochondrial membrane potential, in Leydig Cells, Cell Line, Mitochondria (PMID 34627990, 39307383)
- mono-(2-ethylhexyl)phthalate affects regulation of mitochondrial membrane potential, in Sertoli Cells, Cell Line, Mitochondria (PMID 39307383)
- Ru 360 inhibits the reaction [mono-(2-ethylhexyl)phthalate affects regulation of mitochondrial membrane potential], in Leydig Cells, Cell Line, Mitochondria (PMID 39307383)
- Ru 360 inhibits the reaction [mono-(2-ethylhexyl)phthalate affects regulation of mitochondrial membrane potential], in Sertoli Cells, Cell Line, Mitochondria (PMID 39307383)
- [monobutyl phthalate co-treated with mono-benzyl phthalate co-treated with mono-(2-ethylhexyl)phthalate co-treated with monoisononylphthalate] affects regulation of steroid biosynthetic process, in Gonads, Testis, Ovary (PMID 31015488)
- mono-(2-ethylhexyl)phthalate inhibits the reaction [CGB3 protein affects regulation of testosterone biosynthetic process], in Leydig Cells, Cell Line (PMID 22461451)
- mono-(2-ethylhexyl)phthalate results in increased regulation of testosterone biosynthetic process, in Leydig Cells (PMID 25677926)
- [monobutyl phthalate co-treated with mono-benzyl phthalate co-treated with mono-(2-ethylhexyl)phthalate co-treated with monoisononylphthalate] results in increased reproductive senescence, in Ovary (PMID 31015488)
- mono-(2-ethylhexyl)phthalate affects RNA methylation, in RAW 264.7 Cells (PMID 31875672)
- [mono-(2-ethylhexyl)phthalate affects RNA methylation] which results in decreased abundance of N-methyladenosine, in RAW 264.7 Cells (PMID 31875672)
- mono-(2-ethylhexyl)phthalate promotes the reaction [Tretinoin results in decreased seminiferous tubule development], in Testis, Microphysiological Systems (PMID 36189433)
- mono-(2-ethylhexyl)phthalate results in decreased seminiferous tubule development, in Testis, Leydig Cells, Cell Line (PMID 33360214)
- [monobutyl phthalate co-treated with mono-benzyl phthalate co-treated with mono-(2-ethylhexyl)phthalate co-treated with monoisononylphthalate] results in decreased seminiferous tubule development, in Gonads, Testis, Seminiferous Tubules (PMID 31015488)
- mono-(2-ethylhexyl)phthalate results in increased startle response, in Brain (PMID 37886449)
- mono-(2-ethylhexyl)phthalate results in decreased stem cell differentiation, in Embryo, Mammalian, Cell Line, Embryoid Bodies (PMID 32205227)
- [monoethyl phthalate co-treated with mono-(2-ethylhexyl)phthalate co-treated with mono-isobutyl phthalate co-treated with monoisononylphthalate co-treated with mono-benzyl phthalate] affects steroid hormone secretion, in Ovarian Follicle (PMID 31884101)
- [[monoethyl phthalate co-treated with mono-(2-ethylhexyl)phthalate co-treated with mono-isobutyl phthalate co-treated with monoisononylphthalate co-treated with mono-benzyl phthalate] affects steroid hormone secretion] which results in increased secretion of Androstenedione, in Ovarian Follicle (PMID 31884101)
- [[monoethyl phthalate co-treated with mono-(2-ethylhexyl)phthalate co-treated with mono-isobutyl phthalate co-treated with monoisononylphthalate co-treated with mono-benzyl phthalate] affects steroid hormone secretion] which results in increased secretion of Dehydroepiandrosterone, in Ovarian Follicle (PMID 31884101)
- [[monoethyl phthalate co-treated with mono-(2-ethylhexyl)phthalate co-treated with mono-isobutyl phthalate co-treated with monoisononylphthalate co-treated with mono-benzyl phthalate] affects steroid hormone secretion] which results in increased secretion of Estradiol, in Ovarian Follicle (PMID 31884101)
- [[monoethyl phthalate co-treated with mono-(2-ethylhexyl)phthalate co-treated with mono-isobutyl phthalate co-treated with monoisononylphthalate co-treated with mono-benzyl phthalate] affects steroid hormone secretion] which results in increased secretion of Pregnenolone, in Ovarian Follicle (PMID 31884101)
- [[monoethyl phthalate co-treated with mono-(2-ethylhexyl)phthalate co-treated with mono-isobutyl phthalate co-treated with monoisononylphthalate co-treated with mono-benzyl phthalate] affects steroid hormone secretion] which results in increased secretion of Progesterone, in Ovarian Follicle (PMID 31884101)
- [[monoethyl phthalate co-treated with mono-(2-ethylhexyl)phthalate co-treated with mono-isobutyl phthalate co-treated with monoisononylphthalate co-treated with mono-benzyl phthalate] affects steroid hormone secretion] which results in increased secretion of Testosterone, in Ovarian Follicle (PMID 31884101)
- mono-(2-ethylhexyl)phthalate affects superoxide anion generation, in Leydig Cells, Cell Line, Mitochondria (PMID 34627990)
- [mono-(2-ethylhexyl)phthalate affects superoxide anion generation] which results in increased abundance of Superoxides, in Leydig Cells, Cell Line, Mitochondria (PMID 34627990)
- mono-(2-ethylhexyl)phthalate inhibits the reaction [[CGA protein affects testosterone biosynthetic process] which results in increased abundance of Testosterone], in Leydig Cells, Cell Line, Tumor (PMID 20463053)
- mono-(2-ethylhexyl)phthalate affects testosterone secretion, in Leydig Cells, Cell Line, Tumor (PMID 24393508)
- [monoethyl phthalate co-treated with mono-(2-ethylhexyl)phthalate co-treated with mono-isobutyl phthalate co-treated with monoisononylphthalate co-treated with mono-benzyl phthalate] results in increased testosterone secretion, in Ovarian Follicle (PMID 31884101)
- [[monoethyl phthalate co-treated with mono-(2-ethylhexyl)phthalate co-treated with mono-isobutyl phthalate co-treated with monoisononylphthalate co-treated with mono-benzyl phthalate] results in increased testosterone secretion] which results in increased secretion of Testosterone, in Ovarian Follicle (PMID 31884101)
- mono-(2-ethylhexyl)phthalate affects triglyceride metabolic process, in Serum (PMID 22953781)
- [mono-(2-ethylhexyl)phthalate affects triglyceride metabolic process] which results in increased abundance of Triglycerides, in Serum (PMID 22953781)
- Lycopene inhibits the reaction [mono-(2-ethylhexyl)phthalate results in decreased vacuole organization], in Spermatocytes, Cell Line, Transformed (PMID 36087924)
- mono-(2-ethylhexyl)phthalate results in increased vacuole organization, in Spermatocytes, Cell Line, Transformed (PMID 36087924)
- GJA1 protein inhibits the reaction [mono-(2-ethylhexyl)phthalate results in decreased wound healing, spreading of cells], in Sertoli Cells, Cell Line, Transformed (PMID 36087924)
- Lycopene inhibits the reaction [mono-(2-ethylhexyl)phthalate results in decreased wound healing, spreading of cells], in Spermatocytes, Cell Line, Transformed (PMID 36087924)
- Lycopene inhibits the reaction [mono-(2-ethylhexyl)phthalate results in decreased wound healing, spreading of cells], in Leydig Cells, Cell Line, Transformed (PMID 36087924)
- Lycopene inhibits the reaction [mono-(2-ethylhexyl)phthalate results in decreased wound healing, spreading of cells], in Sertoli Cells, Cell Line, Transformed (PMID 36087924)
- mono-(2-ethylhexyl)phthalate results in decreased wound healing, spreading of cells, in Spermatocytes, Cell Line, Transformed (PMID 36087924)
- mono-(2-ethylhexyl)phthalate results in decreased wound healing, spreading of cells, in Leydig Cells, Cell Line, Transformed (PMID 36087924)
- mono-(2-ethylhexyl)phthalate results in decreased wound healing, spreading of cells, in Sertoli Cells, Cell Line, Transformed (PMID 36087924)
